Ligand: AM281
Type: synthetic organic

Targets:
CB1 receptor [Cnr1] (antagonist, selective; pKi 7.9; rat; PMID 11741201)
GPR55 [GPR55] (antagonist; pIC50 7.9-8.5; human; PMID 17876302, 20136841)